Organism: Homo sapiens
Type: enzyme
General function: Involved in phosphoinositide 3-kinase regulator activity
Specific function: Binds to activated (phosphorylated) protein-tyrosine kinases through its SH2 domain and regulates their kinase activity. During insulin stimulation, it also binds to IRS-1
Domains: SH2 (PF00017)

Associated metabolites
Isoproterenol (PMID 15110780, 15381832, 15527548, 15618457, 15985706)

Gene Ontology
Component: phosphoinositide 3-kinase complex; protein complex; macromolecular complex
Function: kinase regulator activity; phosphoinositide 3-kinase regulator activity; enzyme regulator activity; binding; protein binding

References
PMID 14702039, PMID 16710414, PMID 19690332, PMID 9524259

Protein: Phosphatidylinositol 3-kinase regulatory subunit gamma (gene PIK3R3, UniProt Q92569, HMDBP03979, locus 1p34.1); also called PI3-kinase regulatory subunit gamma, PI3-kinase subunit p55-gamma, PI3K regulatory subunit gamma, Phosphatidylinositol 3-kinase 55 kDa regulatory subunit gamma, PtdIns-3-kinase regulatory subunit gamma, PtdIns-3-kinase regulatory subunit p55-gamma, p55PIK